Text mining of the figure suggests these Homo sapiens genes: ABCE1

Caption: The synthetic energy system contains three modules. Firstly, the PP pathway was transformed into a PP cycle by downregulation of PFK1/2, which enabled the repeated decarboxylation. The H + was carried in the form of NADPH. Secondly, one transhydrogenase cycle was introduced, which transformed the NADPH into NADH. At last, the NADH in the cytosol was transfered to the respiratory chain in mitochondrial membrane to generate energy.
Paper: Metabolic reconfiguration enables synthetic reductive metabolism in yeast. Tao Yu, et al. Nat Metab. 2022;4(11):1551-1559. PMC9684072, F1
Pathway figure: Synthetic energy system
